Pathway figure: Protein network corresponding to the key interactions between the intrinsic apoptosis pathway and the integrated stress response (ISR)
Paper: An integrative systems biology approach to overcome venetoclax resistance in acute myeloid leukemia. Michelle Przedborski, et al. PLoS Comput Biol. 2022 Sep;18(9):e1010439. PMC9469948, F2
Text mining of the figure suggests these Homo sapiens genes: BCL2, MYC, DDIT3, CASP3, MCL1, BCL2L11, BAX, BAK1

Caption: Direct and indirect regulatory effects of venetoclax (ABT-199) and tedizolid on the coupled pathway are shown in the left panel. ABT-199 binds to Bcl-2 to form a protein-drug complex [, ]. In addition, both ABT-199 and tedizolid perturb ISR-related and non-ISR pathways, ultimately exerting both positive and negative regulatory effects on c-Myc and Chop (ISR effector protein) expression levels [, ]. The coupled apoptosis-ISR pathway is shown in the right panel and depicts the regulatory effects of the transcription factors c-Myc and Chop on the Bcl-2 family proteins, including both the pro-survival and pro-apoptosis effects of c-Myc [, –, –], as well as the pro-apoptosis effects of Chop [, , , , –]. In addition, the interactions between the Bcl-2 family proteins [–] are shown, including the binding of anti-apoptosis proteins (Bcl-2, Mcl-1) with pro-apoptosis activator (Bim) and effector (Bax, Bak) proteins, as well as the binding of activator and effector proteins and the subsequent activation of the latter. The activated effector proteins cause Caspase-3 activation, which causes cleavage of the anti-apoptosis proteins and promotes apoptosis [, –, –]. The pro-apoptosis species are coloured green, anti-apoptosis species are red, neutral species are white, c-Myc is orange, and Chop is blue.
